(2Z,6Z)-farnesyl diphosphate = (Z)-beta-farnesene + diphosphate
Rhea reaction RHEA:68504

Left side:
- (2Z,6Z)-farnesyl diphosphate [2-cis,6-cis-farnesyl diphosphate(3−)]: CHEBI:60374; formula C15H25O7P2, charge -3; SMILES CC(C)=CCC/C(C)=C\CC/C(C)=C\COP(=O)([O-])OP(=O)([O-])[O-]
Right side:
- (Z)-beta-farnesene [cis-β-farnesene]: CHEBI:39242; formula C15H24, charge 0; SMILES C=CC(=C)CC/C=C(/C)CCC=C(C)C
- diphosphate [diphosphate(3−)]: CHEBI:33019; formula HO7P2, charge -3; SMILES O=P([O-])([O-])OP(=O)([O-])O
Reaction SMILES (left to right): CC(C)=CCC/C(C)=C\CC/C(C)=C\COP(=O)([O-])OP(=O)([O-])[O-]>>C=CC(=C)CC/C=C(/C)CCC=C(C)C.O=P([O-])([O-])OP(=O)([O-])O
Status: approved, chemically balanced.

Enzymes curated in Swiss-Prot (1 proteins, 1 organisms):
- Solanum habrochaites (Wild tomato) (Lycopersicon hirsutum): TPS14b, Sesquiterpene synthase 14b (G8H5N1; physiological direction left-to-right; experimental; PMID:21818683)

Literature: PMID:21818683
